MNXR139585: isopentenyladenosine,NADPH---hemoprotein reductase:oxygen oxidoreductase (trans-zeatin-riboside-forming)

Reaction: 9-ribosyl-trans-zeatin + [Oxidized NADPH---hemoprotein reductase] + H2O = N(6)-(Delta(2)-isopentenyl)adenosine + [Reduced NADPH---hemoprotein reductase] + O2
Not balanced or not checked.

The same reaction in each source database:
- KEGG R08066 (isopentenyladenosine,NADPH---hemoprotein reductase:oxygen oxidoreductase (trans-zeatin-riboside-forming)): Isopentenyl adenosine + [Reduced NADPH---hemoprotein reductase] + Oxygen <=> trans-Zeatin riboside + [Oxidized NADPH---hemoprotein reductase] + H2O
